Ccl28 (MGI:MGI:1861731)
GO-CAM causal activity model. Organism: Mus musculus.

Annotated activities:
- Ccl28 has chemokine activity [sequence similarity: PMID 10781587]
- Ccl28 acts causally upstream of or within positive regulation of cytosolic calcium ion concentration [direct assay: PMID 10781587]